Reaction: 5alpha-Pregnan-17alpha-ol-3,20-dione + an oxidized flavin + H2O = 5alpha-pregnane-3,20-dione + a reduced flavin + O2
Not balanced or not checked.
Compounds:
- 5alpha-Pregnan-17alpha-ol-3,20-dione (MNXM1132670; keggC:C22831), C21H32O3, charge 0, SMILES CC(=O)[C@@]1(O)CC[C@H]2[C@@H]3CC[C@H]4CC(=O)CC[C@]4(C)[C@H]3CC[C@@]21C
- an oxidized flavin (MNXM729100; chebi:60531), C12H8N4O2*, charge -1, SMILES [*]N1C2=CC(C)=C(C)C=C2N=C2C(=O)[N-]C(=O)N=C21
- H2O (WATER; mnx:WATER), H2O, charge 0, SMILES [H]O[H]
- 5alpha-pregnane-3,20-dione (MNXM726449; chebi:28952), C21H32O2, charge 0, SMILES CC(=O)[C@H]1CC[C@H]2[C@@H]3CC[C@H]4CC(=O)CC[C@]4(C)[C@H]3CC[C@]12C
- a reduced flavin (MNXM728238; chebi:62787), C12H11N4O2*, charge 0, SMILES [*]N1C2=CC(C)=C(C)C=C2NC2=C1NC(=O)NC2=O
- O2 (MNXM735438; chebi:15379), O2, charge 0, SMILES O=O

The same reaction in each source database:
- MetaCyc: 5alpha-dihydroprogesterone + a reduced [NADPH-hemoprotein reductase] + dioxygen => 5alpha-pregnan-17alpha-3,20-dione-17-ol + an oxidized [NADPH-hemoprotein reductase] + H2O

Names: steroid 17alpha-monooxygenase
EC numbers: 1.14.14.19 (steroid 17alpha-monooxygenase)
Source identifiers: MetaCyc RXN-21974
MetaNetX MNXR193580
